methyl-Co(III)-[trimethylamine-specific corrinoid protein] (cpd42100) in ModelSEED biochemistry

Formed in:
- H+ + (CH3)3N + Co(I)-[trimethylamine-specific corrinoid protein] <=> (CH3)2NH + methyl-Co(III)-[trimethylamine-specific corrinoid protein] (rxn50961)
Consumed in:
- CoM + methyl-Co(III)-[trimethylamine-specific corrinoid protein] <=> H+ + Methyl CoM + Co(I)-[trimethylamine-specific corrinoid protein] (rxn52043)